mediator of RNA polymerase II transcription subunit 11
KEGG ortholog K15131
Symbol: MED11

Diseases:
  Neurodegeneration with developmental delay, early respiratory failure, myoclonic seizures, and brain abnormalities (H02680)

Functional classification:
  KEGG Orthology (KO) > Brite Hierarchies > Protein families: genetic information processing > Transcription machinery
  Transcription machinery > Eukaryotic type > RNA polymerase II system > Mediator complex > Head

Genes in model organisms:
  Homo sapiens (human): MED11
  Mus musculus (house mouse): Med11
  Drosophila melanogaster (fruit fly): MED11
  Caenorhabditis elegans (nematode): mdt-11
  Arabidopsis thaliana (thale cress): AT3G01435
  Rattus norvegicus (rat): Med11
  Danio rerio (zebrafish): med11
  Oryza sativa japonica (Japanese rice): 4328559, 4330605

References:
  Gu JY et al. Novel Mediator proteins of the small Mediator complex in Drosophila SL2 cells. J Biol Chem 277:27154-61 (2002) doi:10.1074/jbc.M204144200
